WNT signalling
Organism: Mus musculus
Source: CellChatDB v2

Ligand -> receptor pairs (+ joins subunits):
1. Wnt1 -> Fzd1+Lrp5 (secreted signaling; KEGG: mmu04310; PMID 23209147)
2. Wnt1 -> Fzd10+Lrp5 (secreted signaling; KEGG: mmu04310; PMID 23209147)
3. Wnt1 -> Fzd2+Lrp5 (secreted signaling; KEGG: mmu04310; PMID 23209147)
4. Wnt1 -> Fzd3+Lrp5 (secreted signaling; KEGG: mmu04310; PMID 23209147)
5. Wnt1 -> Fzd4+Lrp5 (secreted signaling; KEGG: mmu04310; PMID 23209147)
6. Wnt1 -> Fzd5+Lrp5 (secreted signaling; KEGG: mmu04310; PMID 23209147)
7. Wnt1 -> Fzd6+Lrp5 (secreted signaling; KEGG: mmu04310; PMID 23209147)
8. Wnt1 -> Fzd7+Lrp5 (secreted signaling; KEGG: mmu04310; PMID 23209147)
9. Wnt1 -> Fzd8+Lrp5 (secreted signaling; KEGG: mmu04310; PMID 23209147)
10. Wnt1 -> Fzd9+Lrp5 (secreted signaling; KEGG: mmu04310; PMID 23209147)
11. Wnt10a -> Fzd1+Lrp5 (secreted signaling; KEGG: mmu04310; PMID 23209147)
12. Wnt10a -> Fzd10+Lrp5 (secreted signaling; KEGG: mmu04310; PMID 23209147)
13. Wnt10a -> Fzd2+Lrp5 (secreted signaling; KEGG: mmu04310; PMID 23209147)
14. Wnt10a -> Fzd3+Lrp5 (secreted signaling; KEGG: mmu04310; PMID 23209147)
15. Wnt10a -> Fzd4+Lrp5 (secreted signaling; KEGG: mmu04310; PMID 23209147)
16. Wnt10a -> Fzd5+Lrp5 (secreted signaling; KEGG: mmu04310; PMID 23209147)
17. Wnt10a -> Fzd6+Lrp5 (secreted signaling; KEGG: mmu04310; PMID 23209147)
18. Wnt10a -> Fzd7+Lrp5 (secreted signaling; KEGG: mmu04310; PMID 23209147)
19. Wnt10a -> Fzd8+Lrp5 (secreted signaling; KEGG: mmu04310; PMID 23209147)
20. Wnt10a -> Fzd9+Lrp5 (secreted signaling; KEGG: mmu04310; PMID 23209147)
21. Wnt10b -> Fzd1+Lrp5 (secreted signaling; KEGG: mmu04310; PMID 23209147)
22. Wnt10b -> Fzd10+Lrp5 (secreted signaling; KEGG: mmu04310; PMID 23209147)
23. Wnt10b -> Fzd2+Lrp5 (secreted signaling; KEGG: mmu04310; PMID 23209147)
24. Wnt10b -> Fzd3+Lrp5 (secreted signaling; KEGG: mmu04310; PMID 23209147)
25. Wnt10b -> Fzd4+Lrp5 (secreted signaling; KEGG: mmu04310; PMID 23209147)
26. Wnt10b -> Fzd5+Lrp5 (secreted signaling; KEGG: mmu04310; PMID 23209147)
27. Wnt10b -> Fzd6+Lrp5 (secreted signaling; KEGG: mmu04310; PMID 23209147)
28. Wnt10b -> Fzd7+Lrp5 (secreted signaling; KEGG: mmu04310; PMID 23209147)
29. Wnt10b -> Fzd8+Lrp5 (secreted signaling; KEGG: mmu04310; PMID 23209147)
30. Wnt10b -> Fzd9+Lrp5 (secreted signaling; KEGG: mmu04310; PMID 23209147)
31. Wnt16 -> Fzd1+Lrp5 (secreted signaling; KEGG: mmu04310; PMID 23209147)
32. Wnt16 -> Fzd10+Lrp5 (secreted signaling; KEGG: mmu04310; PMID 23209147)
33. Wnt16 -> Fzd2+Lrp5 (secreted signaling; KEGG: mmu04310; PMID 23209147)
34. Wnt16 -> Fzd3+Lrp5 (secreted signaling; KEGG: mmu04310; PMID 23209147)
35. Wnt16 -> Fzd4+Lrp5 (secreted signaling; KEGG: mmu04310; PMID 23209147)
36. Wnt16 -> Fzd5+Lrp5 (secreted signaling; KEGG: mmu04310; PMID 23209147)
37. Wnt16 -> Fzd6+Lrp5 (secreted signaling; KEGG: mmu04310; PMID 23209147)
38. Wnt16 -> Fzd7+Lrp5 (secreted signaling; KEGG: mmu04310; PMID 23209147)
39. Wnt16 -> Fzd8+Lrp5 (secreted signaling; KEGG: mmu04310; PMID 23209147)
40. Wnt16 -> Fzd9+Lrp5 (secreted signaling; KEGG: mmu04310; PMID 23209147)
41. Wnt2 -> Fzd1+Lrp5 (secreted signaling; KEGG: mmu04310; PMID 23209147)
42. Wnt2 -> Fzd10+Lrp5 (secreted signaling; KEGG: mmu04310; PMID 23209147)
43. Wnt2 -> Fzd2+Lrp5 (secreted signaling; KEGG: mmu04310; PMID 23209147)
44. Wnt2 -> Fzd3+Lrp5 (secreted signaling; KEGG: mmu04310; PMID 23209147)
45. Wnt2 -> Fzd4+Lrp5 (secreted signaling; KEGG: mmu04310; PMID 23209147)
46. Wnt2 -> Fzd5+Lrp5 (secreted signaling; KEGG: mmu04310; PMID 23209147)
47. Wnt2 -> Fzd6+Lrp5 (secreted signaling; KEGG: mmu04310; PMID 23209147)
48. Wnt2 -> Fzd7+Lrp5 (secreted signaling; KEGG: mmu04310; PMID 23209147)
49. Wnt2 -> Fzd8+Lrp5 (secreted signaling; KEGG: mmu04310; PMID 23209147)
50. Wnt2 -> Fzd9+Lrp5 (secreted signaling; KEGG: mmu04310; PMID 23209147)
51. Wnt2b -> Fzd1+Lrp5 (secreted signaling; KEGG: mmu04310; PMID 23209147)
52. Wnt2b -> Fzd10+Lrp5 (secreted signaling; KEGG: mmu04310; PMID 23209147)
53. Wnt2b -> Fzd2+Lrp5 (secreted signaling; KEGG: mmu04310; PMID 23209147)
54. Wnt2b -> Fzd3+Lrp5 (secreted signaling; KEGG: mmu04310; PMID 23209147)
55. Wnt2b -> Fzd4+Lrp5 (secreted signaling; KEGG: mmu04310; PMID 23209147)
56. Wnt2b -> Fzd5+Lrp5 (secreted signaling; KEGG: mmu04310; PMID 23209147)
57. Wnt2b -> Fzd6+Lrp5 (secreted signaling; KEGG: mmu04310; PMID 23209147)
58. Wnt2b -> Fzd7+Lrp5 (secreted signaling; KEGG: mmu04310; PMID 23209147)
59. Wnt2b -> Fzd8+Lrp5 (secreted signaling; KEGG: mmu04310; PMID 23209147)
60. Wnt2b -> Fzd9+Lrp5 (secreted signaling; KEGG: mmu04310; PMID 23209147)
61. Wnt3 -> Fzd1+Lrp5 (secreted signaling; KEGG: mmu04310; PMID 23209147)
62. Wnt3 -> Fzd10+Lrp5 (secreted signaling; KEGG: mmu04310; PMID 23209147)
63. Wnt3 -> Fzd2+Lrp5 (secreted signaling; KEGG: mmu04310; PMID 23209147)
64. Wnt3 -> Fzd3+Lrp5 (secreted signaling; KEGG: mmu04310; PMID 23209147)
65. Wnt3 -> Fzd4+Lrp5 (secreted signaling; KEGG: mmu04310; PMID 23209147)
66. Wnt3 -> Fzd5+Lrp5 (secreted signaling; KEGG: mmu04310; PMID 23209147)
67. Wnt3 -> Fzd6+Lrp5 (secreted signaling; KEGG: mmu04310; PMID 23209147)
68. Wnt3 -> Fzd7+Lrp5 (secreted signaling; KEGG: mmu04310; PMID 23209147)
69. Wnt3 -> Fzd8+Lrp5 (secreted signaling; KEGG: mmu04310; PMID 23209147)
70. Wnt3 -> Fzd9+Lrp5 (secreted signaling; KEGG: mmu04310; PMID 23209147)
71. Wnt3a -> Fzd1+Lrp5 (secreted signaling; KEGG: mmu04310; PMID 23209147)
72. Wnt3a -> Fzd10+Lrp5 (secreted signaling; KEGG: mmu04310; PMID 23209147)
73. Wnt3a -> Fzd2+Lrp5 (secreted signaling; KEGG: mmu04310; PMID 23209147)
74. Wnt3a -> Fzd3+Lrp5 (secreted signaling; KEGG: mmu04310; PMID 23209147)
75. Wnt3a -> Fzd4+Lrp5 (secreted signaling; KEGG: mmu04310; PMID 23209147)
76. Wnt3a -> Fzd5+Lrp5 (secreted signaling; KEGG: mmu04310; PMID 23209147)
77. Wnt3a -> Fzd6+Lrp5 (secreted signaling; KEGG: mmu04310; PMID 23209147)
78. Wnt3a -> Fzd7+Lrp5 (secreted signaling; KEGG: mmu04310; PMID 23209147)
79. Wnt3a -> Fzd8+Lrp5 (secreted signaling; KEGG: mmu04310; PMID 23209147)
80. Wnt3a -> Fzd9+Lrp5 (secreted signaling; KEGG: mmu04310; PMID 23209147)
81. Wnt4 -> Fzd1+Lrp5 (secreted signaling; KEGG: mmu04310; PMID 23209147)
82. Wnt4 -> Fzd10+Lrp5 (secreted signaling; KEGG: mmu04310; PMID 23209147)
83. Wnt4 -> Fzd2+Lrp5 (secreted signaling; KEGG: mmu04310; PMID 23209147)
84. Wnt4 -> Fzd3+Lrp5 (secreted signaling; KEGG: mmu04310; PMID 23209147)
85. Wnt4 -> Fzd4+Lrp5 (secreted signaling; KEGG: mmu04310; PMID 23209147)
86. Wnt4 -> Fzd5+Lrp5 (secreted signaling; KEGG: mmu04310; PMID 23209147)
87. Wnt4 -> Fzd6+Lrp5 (secreted signaling; KEGG: mmu04310; PMID 23209147)
88. Wnt4 -> Fzd7+Lrp5 (secreted signaling; KEGG: mmu04310; PMID 23209147)
89. Wnt4 -> Fzd8+Lrp5 (secreted signaling; KEGG: mmu04310; PMID 23209147)
90. Wnt4 -> Fzd9+Lrp5 (secreted signaling; KEGG: mmu04310; PMID 23209147)
91. Wnt6 -> Fzd1+Lrp5 (secreted signaling; KEGG: mmu04310; PMID 23209147)
92. Wnt6 -> Fzd10+Lrp5 (secreted signaling; KEGG: mmu04310; PMID 23209147)
93. Wnt6 -> Fzd2+Lrp5 (secreted signaling; KEGG: mmu04310; PMID 23209147)
94. Wnt6 -> Fzd3+Lrp5 (secreted signaling; KEGG: mmu04310; PMID 23209147)
95. Wnt6 -> Fzd4+Lrp5 (secreted signaling; KEGG: mmu04310; PMID 23209147)
96. Wnt6 -> Fzd5+Lrp5 (secreted signaling; KEGG: mmu04310; PMID 23209147)
97. Wnt6 -> Fzd6+Lrp5 (secreted signaling; KEGG: mmu04310; PMID 23209147)
98. Wnt6 -> Fzd7+Lrp5 (secreted signaling; KEGG: mmu04310; PMID 23209147)
99. Wnt6 -> Fzd8+Lrp5 (secreted signaling; KEGG: mmu04310; PMID 23209147)
100. Wnt6 -> Fzd9+Lrp5 (secreted signaling; KEGG: mmu04310; PMID 23209147)
101. Wnt7a -> Fzd1+Lrp5 (secreted signaling; KEGG: mmu04310; PMID 23209147)
102. Wnt7a -> Fzd10+Lrp5 (secreted signaling; KEGG: mmu04310; PMID 23209147)
103. Wnt7a -> Fzd2+Lrp5 (secreted signaling; KEGG: mmu04310; PMID 23209147)
104. Wnt7a -> Fzd3+Lrp5 (secreted signaling; KEGG: mmu04310; PMID 23209147)
105. Wnt7a -> Fzd4+Lrp5 (secreted signaling; KEGG: mmu04310; PMID 23209147)
106. Wnt7a -> Fzd5+Lrp5 (secreted signaling; KEGG: mmu04310; PMID 23209147)
107. Wnt7a -> Fzd6+Lrp5 (secreted signaling; KEGG: mmu04310; PMID 23209147)
108. Wnt7a -> Fzd7+Lrp5 (secreted signaling; KEGG: mmu04310; PMID 23209147)
109. Wnt7a -> Fzd8+Lrp5 (secreted signaling; KEGG: mmu04310; PMID 23209147)
110. Wnt7a -> Fzd9+Lrp5 (secreted signaling; KEGG: mmu04310; PMID 23209147)
111. Wnt7b -> Fzd1+Lrp5 (secreted signaling; KEGG: mmu04310; PMID 23209147)
112. Wnt7b -> Fzd10+Lrp5 (secreted signaling; KEGG: mmu04310; PMID 23209147)
113. Wnt7b -> Fzd2+Lrp5 (secreted signaling; KEGG: mmu04310; PMID 23209147)
114. Wnt7b -> Fzd3+Lrp5 (secreted signaling; KEGG: mmu04310; PMID 23209147)
115. Wnt7b -> Fzd4+Lrp5 (secreted signaling; KEGG: mmu04310; PMID 23209147)
116. Wnt7b -> Fzd5+Lrp5 (secreted signaling; KEGG: mmu04310; PMID 23209147)
117. Wnt7b -> Fzd6+Lrp5 (secreted signaling; KEGG: mmu04310; PMID 23209147)
118. Wnt7b -> Fzd7+Lrp5 (secreted signaling; KEGG: mmu04310; PMID 23209147)
119. Wnt7b -> Fzd8+Lrp5 (secreted signaling; KEGG: mmu04310; PMID 23209147)
120. Wnt7b -> Fzd9+Lrp5 (secreted signaling; KEGG: mmu04310; PMID 23209147)
121. Wnt8a -> Fzd1+Lrp5 (secreted signaling; KEGG: mmu04310; PMID 23209147)
122. Wnt8a -> Fzd10+Lrp5 (secreted signaling; KEGG: mmu04310; PMID 23209147)
123. Wnt8a -> Fzd2+Lrp5 (secreted signaling; KEGG: mmu04310; PMID 23209147)
124. Wnt8a -> Fzd3+Lrp5 (secreted signaling; KEGG: mmu04310; PMID 23209147)
125. Wnt8a -> Fzd4+Lrp5 (secreted signaling; KEGG: mmu04310; PMID 23209147)
126. Wnt8a -> Fzd5+Lrp5 (secreted signaling; KEGG: mmu04310; PMID 23209147)
127. Wnt8a -> Fzd6+Lrp5 (secreted signaling; KEGG: mmu04310; PMID 23209147)
128. Wnt8a -> Fzd7+Lrp5 (secreted signaling; KEGG: mmu04310; PMID 23209147)
129. Wnt8a -> Fzd8+Lrp5 (secreted signaling; KEGG: mmu04310; PMID 23209147)
130. Wnt8a -> Fzd9+Lrp5 (secreted signaling; KEGG: mmu04310; PMID 23209147)
131. Wnt8b -> Fzd1+Lrp5 (secreted signaling; KEGG: mmu04310; PMID 23209147)
132. Wnt8b -> Fzd10+Lrp5 (secreted signaling; KEGG: mmu04310; PMID 23209147)
133. Wnt8b -> Fzd2+Lrp5 (secreted signaling; KEGG: mmu04310; PMID 23209147)
134. Wnt8b -> Fzd3+Lrp5 (secreted signaling; KEGG: mmu04310; PMID 23209147)
135. Wnt8b -> Fzd4+Lrp5 (secreted signaling; KEGG: mmu04310; PMID 23209147)
136. Wnt8b -> Fzd5+Lrp5 (secreted signaling; KEGG: mmu04310; PMID 23209147)
137. Wnt8b -> Fzd6+Lrp5 (secreted signaling; KEGG: mmu04310; PMID 23209147)
138. Wnt8b -> Fzd7+Lrp5 (secreted signaling; KEGG: mmu04310; PMID 23209147)
139. Wnt8b -> Fzd8+Lrp5 (secreted signaling; KEGG: mmu04310; PMID 23209147)
140. Wnt8b -> Fzd9+Lrp5 (secreted signaling; KEGG: mmu04310; PMID 23209147)
141. Wnt9a -> Fzd1+Lrp5 (secreted signaling; KEGG: mmu04310; PMID 23209147)
142. Wnt9a -> Fzd10+Lrp5 (secreted signaling; KEGG: mmu04310; PMID 23209147)
143. Wnt9a -> Fzd2+Lrp5 (secreted signaling; KEGG: mmu04310; PMID 23209147)
144. Wnt9a -> Fzd3+Lrp5 (secreted signaling; KEGG: mmu04310; PMID 23209147)
145. Wnt9a -> Fzd4+Lrp5 (secreted signaling; KEGG: mmu04310; PMID 23209147)
146. Wnt9a -> Fzd5+Lrp5 (secreted signaling; KEGG: mmu04310; PMID 23209147)
147. Wnt9a -> Fzd6+Lrp5 (secreted signaling; KEGG: mmu04310; PMID 23209147)
148. Wnt9a -> Fzd7+Lrp5 (secreted signaling; KEGG: mmu04310; PMID 23209147)
149. Wnt9a -> Fzd8+Lrp5 (secreted signaling; KEGG: mmu04310; PMID 23209147)
150. Wnt9a -> Fzd9+Lrp5 (secreted signaling; KEGG: mmu04310; PMID 23209147)
151. Wnt9b -> Fzd1+Lrp5 (secreted signaling; KEGG: mmu04310; PMID 23209147)
152. Wnt9b -> Fzd10+Lrp5 (secreted signaling; KEGG: mmu04310; PMID 23209147)
153. Wnt9b -> Fzd2+Lrp5 (secreted signaling; KEGG: mmu04310; PMID 23209147)
154. Wnt9b -> Fzd3+Lrp5 (secreted signaling; KEGG: mmu04310; PMID 23209147)
155. Wnt9b -> Fzd4+Lrp5 (secreted signaling; KEGG: mmu04310; PMID 23209147)
156. Wnt9b -> Fzd5+Lrp5 (secreted signaling; KEGG: mmu04310; PMID 23209147)
157. Wnt9b -> Fzd6+Lrp5 (secreted signaling; KEGG: mmu04310; PMID 23209147)
158. Wnt9b -> Fzd7+Lrp5 (secreted signaling; KEGG: mmu04310; PMID 23209147)
159. Wnt9b -> Fzd8+Lrp5 (secreted signaling; KEGG: mmu04310; PMID 23209147)
160. Wnt9b -> Fzd9+Lrp5 (secreted signaling; KEGG: mmu04310; PMID 23209147)
161. Wnt1 -> Fzd1+Lrp6 (secreted signaling; KEGG: mmu04310; PMID 23209147)
162. Wnt1 -> Fzd10+Lrp6 (secreted signaling; KEGG: mmu04310; PMID 23209147)
163. Wnt1 -> Fzd2+Lrp6 (secreted signaling; KEGG: mmu04310; PMID 23209147)
164. Wnt1 -> Fzd3+Lrp6 (secreted signaling; KEGG: mmu04310; PMID 23209147)
165. Wnt1 -> Fzd4+Lrp6 (secreted signaling; KEGG: mmu04310; PMID 23209147)
166. Wnt1 -> Fzd5+Lrp6 (secreted signaling; KEGG: mmu04310; PMID 23209147)
167. Wnt1 -> Fzd6+Lrp6 (secreted signaling; KEGG: mmu04310; PMID 23209147)
168. Wnt1 -> Fzd7+Lrp6 (secreted signaling; KEGG: mmu04310; PMID 23209147)
169. Wnt1 -> Fzd8+Lrp6 (secreted signaling; KEGG: mmu04310; PMID 23209147)
170. Wnt1 -> Fzd9+Lrp6 (secreted signaling; KEGG: mmu04310; PMID 23209147)
171. Wnt10a -> Fzd1+Lrp6 (secreted signaling; KEGG: mmu04310; PMID 23209147)
172. Wnt10a -> Fzd10+Lrp6 (secreted signaling; KEGG: mmu04310; PMID 23209147)
173. Wnt10a -> Fzd2+Lrp6 (secreted signaling; KEGG: mmu04310; PMID 23209147)
174. Wnt10a -> Fzd3+Lrp6 (secreted signaling; KEGG: mmu04310; PMID 23209147)
175. Wnt10a -> Fzd4+Lrp6 (secreted signaling; KEGG: mmu04310; PMID 23209147)
176. Wnt10a -> Fzd5+Lrp6 (secreted signaling; KEGG: mmu04310; PMID 23209147)
177. Wnt10a -> Fzd6+Lrp6 (secreted signaling; KEGG: mmu04310; PMID 23209147)
178. Wnt10a -> Fzd7+Lrp6 (secreted signaling; KEGG: mmu04310; PMID 23209147)
179. Wnt10a -> Fzd8+Lrp6 (secreted signaling; KEGG: mmu04310; PMID 23209147)
180. Wnt10a -> Fzd9+Lrp6 (secreted signaling; KEGG: mmu04310; PMID 23209147)
181. Wnt10b -> Fzd1+Lrp6 (secreted signaling; KEGG: mmu04310; PMID 23209147)
182. Wnt10b -> Fzd10+Lrp6 (secreted signaling; KEGG: mmu04310; PMID 23209147)
183. Wnt10b -> Fzd2+Lrp6 (secreted signaling; KEGG: mmu04310; PMID 23209147)
184. Wnt10b -> Fzd3+Lrp6 (secreted signaling; KEGG: mmu04310; PMID 23209147)
185. Wnt10b -> Fzd4+Lrp6 (secreted signaling; KEGG: mmu04310; PMID 23209147)
186. Wnt10b -> Fzd5+Lrp6 (secreted signaling; KEGG: mmu04310; PMID 23209147)
187. Wnt10b -> Fzd6+Lrp6 (secreted signaling; KEGG: mmu04310; PMID 23209147)
188. Wnt10b -> Fzd7+Lrp6 (secreted signaling; KEGG: mmu04310; PMID 23209147)
189. Wnt10b -> Fzd8+Lrp6 (secreted signaling; KEGG: mmu04310; PMID 23209147)
190. Wnt10b -> Fzd9+Lrp6 (secreted signaling; KEGG: mmu04310; PMID 23209147)
191. Wnt16 -> Fzd1+Lrp6 (secreted signaling; KEGG: mmu04310; PMID 23209147)
192. Wnt16 -> Fzd10+Lrp6 (secreted signaling; KEGG: mmu04310; PMID 23209147)
193. Wnt16 -> Fzd2+Lrp6 (secreted signaling; KEGG: mmu04310; PMID 23209147)
194. Wnt16 -> Fzd3+Lrp6 (secreted signaling; KEGG: mmu04310; PMID 23209147)
195. Wnt16 -> Fzd4+Lrp6 (secreted signaling; KEGG: mmu04310; PMID 23209147)
196. Wnt16 -> Fzd5+Lrp6 (secreted signaling; KEGG: mmu04310; PMID 23209147)
197. Wnt16 -> Fzd6+Lrp6 (secreted signaling; KEGG: mmu04310; PMID 23209147)
198. Wnt16 -> Fzd7+Lrp6 (secreted signaling; KEGG: mmu04310; PMID 23209147)
199. Wnt16 -> Fzd8+Lrp6 (secreted signaling; KEGG: mmu04310; PMID 23209147)
200. Wnt16 -> Fzd9+Lrp6 (secreted signaling; KEGG: mmu04310; PMID 23209147)
201. Wnt2 -> Fzd1+Lrp6 (secreted signaling; KEGG: mmu04310; PMID 23209147)
202. Wnt2 -> Fzd10+Lrp6 (secreted signaling; KEGG: mmu04310; PMID 23209147)
203. Wnt2 -> Fzd2+Lrp6 (secreted signaling; KEGG: mmu04310; PMID 23209147)
204. Wnt2 -> Fzd3+Lrp6 (secreted signaling; KEGG: mmu04310; PMID 23209147)
205. Wnt2 -> Fzd4+Lrp6 (secreted signaling; KEGG: mmu04310; PMID 23209147)
206. Wnt2 -> Fzd5+Lrp6 (secreted signaling; KEGG: mmu04310; PMID 23209147)
207. Wnt2 -> Fzd6+Lrp6 (secreted signaling; KEGG: mmu04310; PMID 23209147)
208. Wnt2 -> Fzd7+Lrp6 (secreted signaling; KEGG: mmu04310; PMID 23209147)
209. Wnt2 -> Fzd8+Lrp6 (secreted signaling; KEGG: mmu04310; PMID 23209147)
210. Wnt2 -> Fzd9+Lrp6 (secreted signaling; KEGG: mmu04310; PMID 23209147)
211. Wnt2b -> Fzd1+Lrp6 (secreted signaling; KEGG: mmu04310; PMID 23209147)
212. Wnt2b -> Fzd10+Lrp6 (secreted signaling; KEGG: mmu04310; PMID 23209147)
213. Wnt2b -> Fzd2+Lrp6 (secreted signaling; KEGG: mmu04310; PMID 23209147)
214. Wnt2b -> Fzd3+Lrp6 (secreted signaling; KEGG: mmu04310; PMID 23209147)
215. Wnt2b -> Fzd4+Lrp6 (secreted signaling; KEGG: mmu04310; PMID 23209147)
216. Wnt2b -> Fzd5+Lrp6 (secreted signaling; KEGG: mmu04310; PMID 23209147)
217. Wnt2b -> Fzd6+Lrp6 (secreted signaling; KEGG: mmu04310; PMID 23209147)
218. Wnt2b -> Fzd7+Lrp6 (secreted signaling; KEGG: mmu04310; PMID 23209147)
219. Wnt2b -> Fzd8+Lrp6 (secreted signaling; KEGG: mmu04310; PMID 23209147)
220. Wnt2b -> Fzd9+Lrp6 (secreted signaling; KEGG: mmu04310; PMID 23209147)
221. Wnt3 -> Fzd1+Lrp6 (secreted signaling; KEGG: mmu04310; PMID 23209147)
222. Wnt3 -> Fzd10+Lrp6 (secreted signaling; KEGG: mmu04310; PMID 23209147)
223. Wnt3 -> Fzd2+Lrp6 (secreted signaling; KEGG: mmu04310; PMID 23209147)
224. Wnt3 -> Fzd3+Lrp6 (secreted signaling; KEGG: mmu04310; PMID 23209147)
225. Wnt3 -> Fzd4+Lrp6 (secreted signaling; KEGG: mmu04310; PMID 23209147)
226. Wnt3 -> Fzd5+Lrp6 (secreted signaling; KEGG: mmu04310; PMID 23209147)
227. Wnt3 -> Fzd6+Lrp6 (secreted signaling; KEGG: mmu04310; PMID 23209147)
228. Wnt3 -> Fzd7+Lrp6 (secreted signaling; KEGG: mmu04310; PMID 23209147)
229. Wnt3 -> Fzd8+Lrp6 (secreted signaling; KEGG: mmu04310; PMID 23209147)
230. Wnt3 -> Fzd9+Lrp6 (secreted signaling; KEGG: mmu04310; PMID 23209147)
231. Wnt3a -> Fzd1+Lrp6 (secreted signaling; KEGG: mmu04310; PMID 23209147)
232. Wnt3a -> Fzd10+Lrp6 (secreted signaling; KEGG: mmu04310; PMID 23209147)
233. Wnt3a -> Fzd2+Lrp6 (secreted signaling; KEGG: mmu04310; PMID 23209147)
234. Wnt3a -> Fzd3+Lrp6 (secreted signaling; KEGG: mmu04310; PMID 23209147)
235. Wnt3a -> Fzd4+Lrp6 (secreted signaling; KEGG: mmu04310; PMID 23209147)
236. Wnt3a -> Fzd5+Lrp6 (secreted signaling; KEGG: mmu04310; PMID 23209147)
237. Wnt3a -> Fzd6+Lrp6 (secreted signaling; KEGG: mmu04310; PMID 23209147)
238. Wnt3a -> Fzd7+Lrp6 (secreted signaling; KEGG: mmu04310; PMID 23209147)
239. Wnt3a -> Fzd8+Lrp6 (secreted signaling; KEGG: mmu04310; PMID 23209147)
240. Wnt3a -> Fzd9+Lrp6 (secreted signaling; KEGG: mmu04310; PMID 23209147)
241. Wnt4 -> Fzd1+Lrp6 (secreted signaling; KEGG: mmu04310; PMID 23209147)
242. Wnt4 -> Fzd10+Lrp6 (secreted signaling; KEGG: mmu04310; PMID 23209147)
243. Wnt4 -> Fzd2+Lrp6 (secreted signaling; KEGG: mmu04310; PMID 23209147)
244. Wnt4 -> Fzd3+Lrp6 (secreted signaling; KEGG: mmu04310; PMID 23209147)
245. Wnt4 -> Fzd4+Lrp6 (secreted signaling; KEGG: mmu04310; PMID 23209147)
246. Wnt4 -> Fzd5+Lrp6 (secreted signaling; KEGG: mmu04310; PMID 23209147)
247. Wnt4 -> Fzd6+Lrp6 (secreted signaling; KEGG: mmu04310; PMID 23209147)
248. Wnt4 -> Fzd7+Lrp6 (secreted signaling; KEGG: mmu04310; PMID 23209147)
249. Wnt4 -> Fzd8+Lrp6 (secreted signaling; KEGG: mmu04310; PMID 23209147)
250. Wnt4 -> Fzd9+Lrp6 (secreted signaling; KEGG: mmu04310; PMID 23209147)
251. Wnt6 -> Fzd1+Lrp6 (secreted signaling; KEGG: mmu04310; PMID 23209147)
252. Wnt6 -> Fzd10+Lrp6 (secreted signaling; KEGG: mmu04310; PMID 23209147)
253. Wnt6 -> Fzd2+Lrp6 (secreted signaling; KEGG: mmu04310; PMID 23209147)
254. Wnt6 -> Fzd3+Lrp6 (secreted signaling; KEGG: mmu04310; PMID 23209147)
255. Wnt6 -> Fzd4+Lrp6 (secreted signaling; KEGG: mmu04310; PMID 23209147)
256. Wnt6 -> Fzd5+Lrp6 (secreted signaling; KEGG: mmu04310; PMID 23209147)
257. Wnt6 -> Fzd6+Lrp6 (secreted signaling; KEGG: mmu04310; PMID 23209147)
258. Wnt6 -> Fzd7+Lrp6 (secreted signaling; KEGG: mmu04310; PMID 23209147)
259. Wnt6 -> Fzd8+Lrp6 (secreted signaling; KEGG: mmu04310; PMID 23209147)
260. Wnt6 -> Fzd9+Lrp6 (secreted signaling; KEGG: mmu04310; PMID 23209147)
261. Wnt7a -> Fzd1+Lrp6 (secreted signaling; KEGG: mmu04310; PMID 23209147)
262. Wnt7a -> Fzd10+Lrp6 (secreted signaling; KEGG: mmu04310; PMID 23209147)
263. Wnt7a -> Fzd2+Lrp6 (secreted signaling; KEGG: mmu04310; PMID 23209147)
264. Wnt7a -> Fzd3+Lrp6 (secreted signaling; KEGG: mmu04310; PMID 23209147)
265. Wnt7a -> Fzd4+Lrp6 (secreted signaling; KEGG: mmu04310; PMID 23209147)
266. Wnt7a -> Fzd5+Lrp6 (secreted signaling; KEGG: mmu04310; PMID 23209147)
267. Wnt7a -> Fzd6+Lrp6 (secreted signaling; KEGG: mmu04310; PMID 23209147)
268. Wnt7a -> Fzd7+Lrp6 (secreted signaling; KEGG: mmu04310; PMID 23209147)
269. Wnt7a -> Fzd8+Lrp6 (secreted signaling; KEGG: mmu04310; PMID 23209147)
270. Wnt7a -> Fzd9+Lrp6 (secreted signaling; KEGG: mmu04310; PMID 23209147)
271. Wnt7b -> Fzd1+Lrp6 (secreted signaling; KEGG: mmu04310; PMID 23209147)
272. Wnt7b -> Fzd10+Lrp6 (secreted signaling; KEGG: mmu04310; PMID 23209147)
273. Wnt7b -> Fzd2+Lrp6 (secreted signaling; KEGG: mmu04310; PMID 23209147)
274. Wnt7b -> Fzd3+Lrp6 (secreted signaling; KEGG: mmu04310; PMID 23209147)
275. Wnt7b -> Fzd4+Lrp6 (secreted signaling; KEGG: mmu04310; PMID 23209147)
276. Wnt7b -> Fzd5+Lrp6 (secreted signaling; KEGG: mmu04310; PMID 23209147)
277. Wnt7b -> Fzd6+Lrp6 (secreted signaling; KEGG: mmu04310; PMID 23209147)
278. Wnt7b -> Fzd7+Lrp6 (secreted signaling; KEGG: mmu04310; PMID 23209147)
279. Wnt7b -> Fzd8+Lrp6 (secreted signaling; KEGG: mmu04310; PMID 23209147)
280. Wnt7b -> Fzd9+Lrp6 (secreted signaling; KEGG: mmu04310; PMID 23209147)
281. Wnt8a -> Fzd1+Lrp6 (secreted signaling; KEGG: mmu04310; PMID 23209147)
282. Wnt8a -> Fzd10+Lrp6 (secreted signaling; KEGG: mmu04310; PMID 23209147)
283. Wnt8a -> Fzd2+Lrp6 (secreted signaling; KEGG: mmu04310; PMID 23209147)
284. Wnt8a -> Fzd3+Lrp6 (secreted signaling; KEGG: mmu04310; PMID 23209147)
285. Wnt8a -> Fzd4+Lrp6 (secreted signaling; KEGG: mmu04310; PMID 23209147)
286. Wnt8a -> Fzd5+Lrp6 (secreted signaling; KEGG: mmu04310; PMID 23209147)
287. Wnt8a -> Fzd6+Lrp6 (secreted signaling; KEGG: mmu04310; PMID 23209147)
288. Wnt8a -> Fzd7+Lrp6 (secreted signaling; KEGG: mmu04310; PMID 23209147)
289. Wnt8a -> Fzd8+Lrp6 (secreted signaling; KEGG: mmu04310; PMID 23209147)
290. Wnt8a -> Fzd9+Lrp6 (secreted signaling; KEGG: mmu04310; PMID 23209147)
291. Wnt8b -> Fzd1+Lrp6 (secreted signaling; KEGG: mmu04310; PMID 23209147)
292. Wnt8b -> Fzd10+Lrp6 (secreted signaling; KEGG: mmu04310; PMID 23209147)
293. Wnt8b -> Fzd2+Lrp6 (secreted signaling; KEGG: mmu04310; PMID 23209147)
294. Wnt8b -> Fzd3+Lrp6 (secreted signaling; KEGG: mmu04310; PMID 23209147)
295. Wnt8b -> Fzd4+Lrp6 (secreted signaling; KEGG: mmu04310; PMID 23209147)
296. Wnt8b -> Fzd5+Lrp6 (secreted signaling; KEGG: mmu04310; PMID 23209147)
297. Wnt8b -> Fzd6+Lrp6 (secreted signaling; KEGG: mmu04310; PMID 23209147)
298. Wnt8b -> Fzd7+Lrp6 (secreted signaling; KEGG: mmu04310; PMID 23209147)
299. Wnt8b -> Fzd8+Lrp6 (secreted signaling; KEGG: mmu04310; PMID 23209147)
300. Wnt8b -> Fzd9+Lrp6 (secreted signaling; KEGG: mmu04310; PMID 23209147)
301. Wnt9a -> Fzd1+Lrp6 (secreted signaling; KEGG: mmu04310; PMID 23209147)
302. Wnt9a -> Fzd10+Lrp6 (secreted signaling; KEGG: mmu04310; PMID 23209147)
303. Wnt9a -> Fzd2+Lrp6 (secreted signaling; KEGG: mmu04310; PMID 23209147)
304. Wnt9a -> Fzd3+Lrp6 (secreted signaling; KEGG: mmu04310; PMID 23209147)
305. Wnt9a -> Fzd4+Lrp6 (secreted signaling; KEGG: mmu04310; PMID 23209147)
306. Wnt9a -> Fzd5+Lrp6 (secreted signaling; KEGG: mmu04310; PMID 23209147)
307. Wnt9a -> Fzd6+Lrp6 (secreted signaling; KEGG: mmu04310; PMID 23209147)
308. Wnt9a -> Fzd7+Lrp6 (secreted signaling; KEGG: mmu04310; PMID 23209147)
309. Wnt9a -> Fzd8+Lrp6 (secreted signaling; KEGG: mmu04310; PMID 23209147)
310. Wnt9a -> Fzd9+Lrp6 (secreted signaling; KEGG: mmu04310; PMID 23209147)
311. Wnt9b -> Fzd1+Lrp6 (secreted signaling; KEGG: mmu04310; PMID 23209147)
312. Wnt9b -> Fzd10+Lrp6 (secreted signaling; KEGG: mmu04310; PMID 23209147)
313. Wnt9b -> Fzd2+Lrp6 (secreted signaling; KEGG: mmu04310; PMID 23209147)
314. Wnt9b -> Fzd3+Lrp6 (secreted signaling; KEGG: mmu04310; PMID 23209147)
315. Wnt9b -> Fzd4+Lrp6 (secreted signaling; KEGG: mmu04310; PMID 23209147)
316. Wnt9b -> Fzd5+Lrp6 (secreted signaling; KEGG: mmu04310; PMID 23209147)
317. Wnt9b -> Fzd6+Lrp6 (secreted signaling; KEGG: mmu04310; PMID 23209147)
318. Wnt9b -> Fzd7+Lrp6 (secreted signaling; KEGG: mmu04310; PMID 23209147)
319. Wnt9b -> Fzd8+Lrp6 (secreted signaling; KEGG: mmu04310; PMID 23209147)
320. Wnt9b -> Fzd9+Lrp6 (secreted signaling; KEGG: mmu04310; PMID 23209147)

Soluble agonists: Porcn, Rspo1, Rspo2, Rspo3, Rspo4
Soluble antagonists: Cer1, Dkk1, Dkk2, Dkk4, Draxin, Frzb, Igfbp4, Notum, Serpinf1, Sfrp1, Sfrp2, Sfrp4, Sfrp5, Sost, Sostdc1, Wif1
Co-stimulatory receptors: Bambi
Co-inhibitory receptors: Apcdd1, Rnf43, Znrf3
Ligand-side genes: Wnt1 (Proto-oncogene Wnt-1); Wnt10a (Protein Wnt-10a); Wnt10b (Protein Wnt-10b); Wnt16 (Protein Wnt-16); Wnt2 (Protein Wnt-2); Wnt2b (Protein Wnt-2b); Wnt3 (Proto-oncogene Wnt-3); Wnt3a (Protein Wnt-3a); Wnt4 (Protein Wnt-4); Wnt6 (Protein Wnt-6); Wnt7a (Protein Wnt-7a); Wnt7b (Protein Wnt-7b); Wnt8a (Protein Wnt-8a); Wnt8b (Protein Wnt-8b); Wnt9a (Protein Wnt-9a); Wnt9b (Protein Wnt-9b)
Receptor genes: Fzd1 (Frizzled-1); Fzd10 (Frizzled-10); Fzd2 (Frizzled-2); Fzd3 (Frizzled-3); Fzd4 (Frizzled-4); Fzd5 (Frizzled-5); Fzd6 (Frizzled-6); Fzd7 (Frizzled-7); Fzd8 (Frizzled-8); Fzd9 (Frizzled-9); Lrp5 (Low-density lipoprotein receptor-related protein 5); Lrp6 (Low-density lipoprotein receptor-related protein 6)